galS regulon
Escherichia coli str. K-12 substr. MG1655, Abasy Atlas

Regulator gene: b2151, DNA-binding transcriptional dual regulator GalS

Repressed targets (6):
- mglA (b2149), galactose ABC transporter - ATP binding subunit: strong evidence
- mglB (b2150), galactose ABC transporter - periplasmic binding protein: strong evidence
- mglC (b2148), galactose ABC transporter - membrane subunit: strong evidence
- galP (b2943), galactose:H+ symporter: strong evidence
- galR (b2837), GalR DNA-binding transcriptional dual regulator: strong evidence
- galS (b2151), GalS DNA-binding transcriptional dual regulator: strong evidence

Targets with both effects (4):
- galT (b0758), galactose-1-phosphate uridylyltransferase: strong evidence
- galE (b0759), UDP-glucose 4-epimerase monomer: strong evidence
- galM (b0756), galactose-1-epimerase: strong evidence
- galK (b0757), galactokinase: strong evidence
